Homeostasis and Catabolism of Choline and Glycine Betaine: Lessons from Pseudomonas aeruginosa
Homeostasis and Catabolism of Choline and Glycine Betaine: Lessons from Pseudomonas aeruginosa. Matthew J. Wargo. Appl Environ Microbiol. 2013 Apr;79(7):2112-2120. PMC3623244, F2

The P. aeruginosa choline catabolic pathway and schematic representation of the loci encoding the associated catabolic enzymes. The colored arrows in the metabolic pathway correspond to the similarly colored arrows in the diagrams of the loci; a color match indicates the genes encoding required components of the catabolic enzyme. Similar, but lighter, colors indicate genes associated with the process that do not participate directly in catabolism or whose exact function is unknown. The indicated identities of the reactants and products of GbcAB-dependent demethylation are not known (hence the question mark) but are based on predictions of homologous monooxygenases. For transcriptional control, BetI is a repressor whose repression of the betI and betT1 promoters is released by binding choline; i.e., choline represses the BetI repressor function. GbdR is an activator that induces transcription from the gbcA, gbcB, PA5396, and glyA1 promoters in response to sensing GB and dimethylglycine (DMG). The soxA gene is labeled, and the other genes coding for the SoxBDAG heterotetrameric sarcosine demethylase are noted only by the corresponding letters.
